Topotecan
organism not stated, Comparative Toxicogenomics Database, MeSH D019772

Topotecan results in increased activity of protein:
- CHEK1, CHEK2 (PMID 22101337)

Topotecan results in increased expression of protein:
- CDKN1A (PMID 22101337)

Topotecan results in decreased activity of protein:
- TOP1 (PMID 15292932)

Interactions in context:
- TP53 protein results in increased susceptibility to Topotecan (PMID 22101337)
